PurR regulon
Escherichia coli K-12 MG1655, RegulonDB 14.5

PurR dimer controls several genes involved in purine nucleotide biosynthesis and its own synthesis . This regulator necessarily binds two products of purine metabolism, hypoxanthine and guanine, to induce the conformational change that allows PurR to bind DNA . PurR belongs to the GalR/LacI family , and it shows 35%, 33%, and 26% identity with CytR, GalR, and LacI, respectively . As with other members of this group, PurR shows a helix-turn-helix motif in the N-terminal domain for DNA binding and a ligand-binding and dimerization motif in the C-terminal domain that shows similarity with ligand binding sites of periplasmic sugar-binding proteins .

Encoded by: purR
Also called: PurR
Active forms: DNA-binding transcriptional repressor PurR-hypoxanthine
Effectors that activate it: hypoxanthine
Regulator type: transcription factor
Targets: 32 genes (0 activated, 32 repressed, 0 both)
Sequences: binding site in capitals, flanks in lower case

Regulated transcription units and genes:
- purT (promoter purTp, sigma70): purT, phosphoribosylglycinamide formyltransferase 2
    repressor when bound to hypoxanthine, site ataaagacacACGCAAACGTTTTCGTttatactgcg at -21.5 from the transcription start; confirmed evidence (automated inference based on similarity to consensus sequences; binding of purified proteins; site mutation; gene expression analysis; high-throughput dna affinity purification (dap) sequencing). PMID 29728462, 34824476
- purC (promoter purCp, sigma70): purC, phosphoribosylaminoimidazole-succinocarboxamide synthase
    repressor when bound to hypoxanthine, site ctgatatgatACGCAAACGTGTGCGTctgcaggaaa at 2.5 from the transcription start; strong evidence (automated inference based on similarity to consensus sequences; a person inferred or reviewed a computer inference of sequence function based on similarity to a consensus sequence.; binding of purified proteins; gene expression analysis; high-throughput dna affinity purification (dap) sequencing). PMID 21572102, 2198266, 34824476
- purHD (promoter purHp, sigma70): purH, bifunctional AICAR transformylase/IMP cyclohydrolase; purD, phosphoribosylamine—glycine ligase
    repressor when bound to hypoxanthine, site cgcgagcgttGCGCAAACGTTTTCGTtacaatgcgg at -20.5 from the transcription start; strong evidence (automated inference based on similarity to consensus sequences; a person inferred or reviewed a computer inference of sequence function based on similarity to a consensus sequence.; binding of purified proteins; gene expression analysis; high-throughput dna affinity purification (dap) sequencing). PMID 21572102, 2198266, 34824476
- purL (promoter purLp, sigma70): purL, phosphoribosylformylglycinamide synthetase
    repressor when bound to hypoxanthine, site ttttatttccACGCAAACGGTTTCGTcagcgcatca at -38.5 from the transcription start; strong evidence (automated inference based on similarity to consensus sequences; a person inferred or reviewed a computer inference of sequence function based on similarity to a consensus sequence.; binding of cellular extracts; gene expression analysis; high-throughput dna affinity purification (dap) sequencing). PMID 21572102, 2198266, 2404765, 34824476
- pyrC (promoter pyrCp, sigma70): pyrC, dihydroorotase
    repressor when bound to hypoxanthine, site tttcgtgcaaAGGAAAACGTTTCCGCttatcctttg at -23.5 from the transcription start; confirmed evidence (binding of purified proteins; site mutation; a person inferred or reviewed a computer inference of sequence function based on similarity to a consensus sequence.; gene expression analysis). PMID 1971620, 1971621, 2885307
- hflD-purB (promoter hflDp, sigma70): hflD, lysogenization regulator; purB, adenylosuccinate lyase
    repressor when bound to hypoxanthine, site tttgctgccgACGCAATCGGTTACCTtgatgcaatc at 892.5 from the transcription start; strong evidence (a person inferred or reviewed a computer inference of sequence function based on similarity to a consensus sequence.; binding of purified proteins; automated inference based on similarity to consensus sequences; gene expression analysis). PMID 1729205, 21572102
- cvpA-purF-ubiX (promoter cvpAp1, sigma70): cvpA, colicin V production protein; purF, amidophosphoribosyltransferase; ubiX, flavin prenyltransferase
    repressor when bound to hypoxanthine, site aggaaatcccTACGCAAACGTTTTCTttttctgtta at -28.5 from the transcription start; confirmed evidence (a person inferred or reviewed a computer inference of sequence function based on similarity to a consensus sequence.; binding of cellular extracts; site mutation; binding of purified proteins; gene expression analysis; high-throughput dna affinity purification (dap) sequencing). PMID 21572102, 2198266, 2404765, 3058703, 3058704, 34824476
- pyrD (promoter pyrDp, sigma70): pyrD, dihydroorotate dehydrogenase, type 2
    repressor when bound to hypoxanthine, site gaaacaggttCGGAAAACGTTTGCGTtttttttgcc at -58.5 from the transcription start; strong evidence (a person inferred or reviewed a computer inference of sequence function based on similarity to a consensus sequence.; binding of cellular extracts; automated inference based on similarity to consensus sequences; gene expression analysis; high-throughput dna affinity purification (dap) sequencing). PMID 1971621, 21572102, 34824476
- purEK (promoter purEp, sigma70): purE, N5-carboxyaminoimidazole ribonucleotide mutase; purK, 5-(carboxyamino)imidazole ribonucleotide synthase
    repressor when bound to hypoxanthine, site tttcacagccACGCAACCGTTTTCCTtgctctcttt at -37.5 from the transcription start; strong evidence (automated inference based on similarity to consensus sequences; a person inferred or reviewed a computer inference of sequence function based on similarity to a consensus sequence.; binding of cellular extracts; gene expression analysis; high-throughput dna affinity purification (dap) sequencing). PMID 21572102, 2198266, 2404765, 2644189, 34824476
- glnB (promoter glnBp2, sigma70): glnB, nitrogen regulatory protein PII-1
    repressor when bound to hypoxanthine, site cacgagctggATGCAAACGATTTCAAggaatgaatt at 20.5 from the transcription start; strong evidence (a person inferred or reviewed a computer inference of sequence function based on similarity to a consensus sequence.; binding of cellular extracts; gene expression analysis). PMID 8388874
- purR (promoter purRp, sigma70): purR, DNA-binding transcriptional repressor PurR
    repressor when bound to hypoxanthine, site aggtgtgtaaAGGCAAACGTTTACCTtgcgattttg at 103.5 from the transcription start; confirmed evidence (a person inferred or reviewed a computer inference of sequence function based on similarity to a consensus sequence.; binding of cellular extracts; site mutation; binding of purified proteins; gene expression analysis; high-throughput dna affinity purification (dap) sequencing). PMID 21572102, 2211510, 2404765, 34824476
    repressor when bound to hypoxanthine, site gtagcgaaacGAGCAAACGTTTCCACtacaactgtg at 191.5 from the transcription start; confirmed evidence (a person inferred or reviewed a computer inference of sequence function based on similarity to a consensus sequence.; binding of cellular extracts; site mutation; binding of purified proteins; gene expression analysis). PMID 2211510, 2404765
- codBA (promoter codBp, sigma70): codB, cytosine transporter; codA, cytosine/isoguanine deaminase
    repressor when bound to hypoxanthine, site atatttccccACGAAAACGATTGCTTtttatcttca at -36.5 from the transcription start; weak evidence (a person inferred or reviewed a computer inference of sequence function based on similarity to a consensus sequence.; automated inference based on similarity to consensus sequences; gene expression analysis; high-throughput dna affinity purification (dap) sequencing). PMID 1640834, 21572102, 2539360, 34824476
- gcvTHP (promoter gcvTp, sigma70): gcvT, aminomethyltransferase; gcvH, glycine cleavage system H protein; gcvP, glycine decarboxylase
    repressor when bound to hypoxanthine, site gttcaggcaaAAGAGAACGATTGCGTtggggaccgg at 7.5 from the transcription start; weak evidence (automated inference based on similarity to consensus sequences; a person inferred or reviewed a computer inference of sequence function based on similarity to a consensus sequence.; gene expression analysis). PMID 21572102, 7665470
- glnB (promoter glnBp1, sigma70): glnB, nitrogen regulatory protein PII-1
    repressor when bound to hypoxanthine, site cacgagctggATGCAAACGATTTCAAggaatgaatt at -42.5 from the transcription start; strong evidence (a person inferred or reviewed a computer inference of sequence function based on similarity to a consensus sequence.; binding of cellular extracts; gene expression analysis). PMID 8388874
- purMN (promoter purMp, sigma70): purM, phosphoribosylformylglycinamide cyclo-ligase; purN, phosphoribosylglycinamide formyltransferase 1
    repressor when bound to hypoxanthine, site taaagcagtcTCGCAAACGTTTGCTTtccctgttag at -27.5 from the transcription start; strong evidence (automated inference based on similarity to consensus sequences; a person inferred or reviewed a computer inference of sequence function based on similarity to a consensus sequence.; site mutation; gene expression analysis; high-throughput dna affinity purification (dap) sequencing). PMID 21572102, 22152010, 2404765, 3015935, 34824476
- carAB (promoter carAp1, sigma70): carA, carbamoyl-phosphate synthetase small subunit; carB, carbamoyl-phosphate synthetase large subunit
    repressor when bound to hypoxanthine, site tcttcttgctGCGCAAGCGTTTTCCAgaacaggtta at -128.5 from the transcription start; strong evidence (binding of purified proteins; automated inference based on similarity to consensus sequences; gene expression analysis). PMID 14741201, 16621816, 21572102
- glyA (promoter glyAp, sigma70): glyA, serine hydroxymethyltransferase
    repressor when bound to hypoxanthine, site cgtagcctgaAGGTAATCGTTTGCGTaaattccttt at -59.5 from the transcription start; confirmed evidence (site mutation; automated inference based on similarity to consensus sequences; a person inferred or reviewed a computer inference of sequence function based on similarity to a consensus sequence.; binding of purified proteins; gene expression analysis; high-throughput dna affinity purification (dap) sequencing). PMID 1490614, 21572102, 7608086, 8757744, 34824476
- prs (promoter prsp, sigma70): prs, ribose-phosphate diphosphokinase
    repressor when bound to hypoxanthine, site aggttatcgcAAGAAAACGTTTTCGCgaggttgatg at -48.5 from the transcription start; strong evidence (a person inferred or reviewed a computer inference of sequence function based on similarity to a consensus sequence.; binding of cellular extracts; gene expression analysis). PMID 8388874
- speAB (promoter speAp, sigma70): speA, biosynthetic arginine decarboxylase; speB, agmatinase
    repressor when bound to hypoxanthine, site tgttatgaaaAAGAAACCGGTTGCGCagttggagcg at 11.5 from the transcription start; strong evidence (a person inferred or reviewed a computer inference of sequence function based on similarity to a consensus sequence.; binding of cellular extracts; gene expression analysis). PMID 8388874
- guaBA (promoter guaBp, sigma70): guaB, inosine 5'-monophosphate dehydrogenase; guaA, GMP synthetase
    repressor when bound to hypoxanthine, site aaaggggtagATGCAATCGGTTACGCtctgtataat at -24.5 from the transcription start; strong evidence (automated inference based on similarity to consensus sequences; binding of cellular extracts; gene expression analysis). PMID 21572102, 2404765
- purA (promoter purAp, sigma70): purA, adenylosuccinate synthetase
    repressor when bound to hypoxanthine, site ctacatgttgAGGAAAACGATTGGCTgaacaaaaaa at -90.5 from the transcription start; strong evidence (a person inferred or reviewed a computer inference of sequence function based on similarity to a consensus sequence.; binding of purified proteins; gene expression analysis). PMID 21572102, 8106311
    repressor when bound to hypoxanthine, site atccatttttAAGCAAACGGTGATTTtgaaaaatgg at 9.5 from the transcription start; strong evidence (a person inferred or reviewed a computer inference of sequence function based on similarity to a consensus sequence.; binding of purified proteins; gene expression analysis). PMID 21572102, 8106311
